Organism: Homo sapiens

Regulation collected from pathway and interaction resources:
- FOSB+JUN complex induces transcription of [this gene product] [ExTRI, NTNU.Curated; PMID 15048876]
- FOSB+JUNB complex induces transcription of [this gene product] [ExTRI, NTNU.Curated; PMID 15048876]
- FOSB+JUND complex induces transcription of [this gene product] [ExTRI, NTNU.Curated; PMID 15048876]
- FOSL1+JUN complex induces transcription of [this gene product] [ExTRI, NTNU.Curated; PMID 15048876]
- FOSL1+JUNB complex induces transcription of [this gene product] [ExTRI, NTNU.Curated; PMID 15048876]
- FOSL1+JUND complex induces transcription of [this gene product] [ExTRI, NTNU.Curated; PMID 15048876]
- FOSL2+JUN complex induces transcription of [this gene product] [ExTRI, NTNU.Curated; PMID 15048876]
- FOSL2+JUNB complex induces transcription of [this gene product] [ExTRI, NTNU.Curated; PMID 15048876]
- FOSL2+JUND complex induces transcription of [this gene product] [ExTRI, NTNU.Curated; PMID 15048876]
- FOS+JUN complex induces transcription of [this gene product] [ExTRI, NTNU.Curated; PMID 15048876]
- FOS+JUNB complex induces transcription of [this gene product] [ExTRI, NTNU.Curated; PMID 15048876]
- FOS+JUND complex induces transcription of [this gene product] [ExTRI, NTNU.Curated; PMID 15048876]
- JUN complex induces transcription of [this gene product] [ExTRI, NTNU.Curated; PMID 15048876]
- JUN (Transcription factor Jun) induces transcription of [this gene product] [NTNU.Curated; PMID 15048876]
- JUNB complex induces transcription of [this gene product] [ExTRI, NTNU.Curated; PMID 15048876]
- JUNB+JUND complex induces transcription of [this gene product] [ExTRI, NTNU.Curated; PMID 15048876]
- JUND complex induces transcription of [this gene product] [ExTRI, NTNU.Curated; PMID 15048876]
- JUN+JUNB complex induces transcription of [this gene product] [ExTRI, NTNU.Curated; PMID 15048876]
- JUN+JUND complex induces transcription of [this gene product] [ExTRI, NTNU.Curated; PMID 15048876]
- TRIM28 (Transcription intermediary factor 1-beta) regulates transcription of [this gene product] [PAZAR; PMID 17542650]
- Small molecules without a cited paper, each acts on [this gene product]: 148124, 5426 [CancerDrugsDB]

Intercellular roles and location: intracellular, receptor, transmembrane, transmembrane predicted

Target: CYP4B1
Identifier: P13584
Protein name: Cytochrome P450 4B1